Organism: Rattus norvegicus
Assembly: Homotetramer

Components:
- Grik1 (Glutamate receptor ionotropic, kainate 1, UniProt P22756), 4 copies

Agonists: L-Glutamate (CHEBI:29985)
PDB structures: 7LVT
EMDB maps: EMD-23542
Evidence: physical interaction evidence used in manual assertion (ECO:0000353); intact:EBI-48420955
References: PMID 34706237

Complex: GluK1 glutamate ionotropic kainate-type receptor complex
Complex Portal accession: CPX-8616
Also called: Glutamate receptor 5 complex (GluR5); GRIK1 receptor complex; GluK1 receptor complex; KAR receptor complex

An ionotropic glutamate receptor which localizes either post-synaptically to drive synaptic depolarization or pre-synaptically to regulate neurotransmitter release. Belonging to the kainate-type glutamate receptors (KARs) sub-family, GluKs are ligand-gated cation channels activated by the neurotransmitter L-glutamate. GluKs play complex roles in neural development and CNS function.

Properties: GluKs are modular in structure, where a receptor is comprised of an extracellular N-terminal domain (NTD), a ligand-binding domain (LBD), three transmembrane domains (TMDs), a re-entrant P loop, and an intracellular C-terminal domain. GluKs are able to co-assemble to generate functionally diverse receptors with a range of biophysical properties. GluKs form tetrameric cation conductive channels that become activated by glutamate released presynaptically. GluK1 binding to L-glutamate results in a conformational change which leads to the opening of the cation channel. This causes the conversion of a chemical signal into an electrical impulse and an influx of calcium and sodium ions, leading to membrane depolarization. The receptor then desensitizes rapidly and enters a transient inactive state, characterized by the presence of the bound agonist.

Gene Ontology: glutamate binding (GO:0016595); glutamate receptor signaling pathway (GO:0007215); kainate selective glutamate receptor activity (GO:0015277); kainate selective glutamate receptor complex (GO:0032983); glutamatergic synapse (GO:0098978)